Organism: Bacillus subtilis 168
Source: SubtiWiki functional category

Genes and their functions:
- oapB (BSU_01389): unknown
- yaaK: unknown
- yaaR (BSU_00300): unknown
- yfhC (BSU_08480): unknown
- yhaH (BSU_10000): unknown
- yhjA (BSU_10440): unknown
- yjcF (BSU_11840): unknown
- yjcH (BSU_11860): unknown
- ykaA (BSU_12850): unknown
- ykuJ (BSU_14100): unknown
- ykuK (BSU_14110): unknown
- ylmG (BSU_15400): unknown
- yneF (BSU_17910): unknown
- yocA (BSU_19130): unknown
- ypjP (BSU_21840): unknown
- yqgA (BSU_25050): unknown
- yqkB (BSU_23660): unknown
- yqxD (BSU_25230): unknown
- ytxH (BSU_29770): unknown
- yubF (BSU_31110): unknown
- yusG (BSU_32790): unknown
- yybN (BSU_40580): unknown
- yydD (BSU_40200): unknown

This is the category Other highly expressed unknown proteins

Parent categories: Groups of genes > Strongly expressed understudied proteins
